# Dedicator of cytokinesis protein 10 (gene DOCK10, UniProt Q96BY6, HMDBP08350, locus 2q36.2); also called Zizimin-3

Organism: Homo sapiens
General function: Involved in guanyl-nucleotide exchange factor activity
Specific function: Potential guanine nucleotide exchange factor (GEF). GEF proteins activate some small GTPases by exchanging bound GDP for free GTP
Domains: PH (PF00169), Ded_cyto (PF06920), DUF3398 (PF11878)

## Associated metabolites
Guanosine triphosphate; Guanosine diphosphate; Guanosine monophosphate

## Gene Ontology
Function: gtpase binding; enzyme binding; binding; purine nucleotide binding; nucleotide binding; protein binding; enzyme regulator activity; guanyl nucleotide binding; gtp binding; nucleoside-triphosphatase regulator activity; gtpase regulator activity; guanyl-nucleotide exchange factor activity; guanyl ribonucleotide binding

## References
PMID 14702039, PMID 15815621, PMID 15489334, PMID 19608861, PMID 19690332, PMID 17081983, PMID 18088087, PMID 12168954, PMID 9734811, PMID 12432077